Autophagy in regulation of intestinal stem cell proliferation and colorectal cancer progression
Tumor suppressive autophagy in intestinal stem cells controls gut homeostasis. Peng Zhang, et al. Autophagy. 2019;15(9):1668-1670. PMC6693466, F1

The role of autophagy in regulation of intestinal stem cell proliferation and colorectal cancer progression. Blockages in the autophagy pathway stabilize Egfr, which autonomously activates ISC proliferation. Excess ISC divisions trigger general epithelial stress, EC-localized yki and rho (Egfr ligand splicer) activation, which promote the production of upd3 and the activation of Egfr ligands, respectively. This catalyzes a feedforward reaction and massive ISC hyperplasia. ISC hyperproliferation-generated local mechano-stress could potentially magnify proliferation signals. This process mimics carcinogenic processes (from early-stage cancer stem cells to cancer), and suggests a tumor suppressive role for autophagy in early stages of colorectal cancer progression. ISC, intestinal stem cell; EB, enteroblast; EC, enterocyte; VM, visceral muscle; yki, yorkie; upd3, unpaired 3; rho, rhomboid.
